Eicosanoid Lipid Mediators in Fibrotic Lung Diseases: Ready for Prime Time?
Eicosanoid Lipid Mediators in Fibrotic Lung Diseases: Ready for Prime Time?. Steven K Huang, et al. Chest. ;133(6):1442-1450. PMC2582216, F1

Arachidonic acid, released from membrane phospholipids by cytosolic phospholipase A2 (cPLA2), can be metabolized by the 5-lipoxygenase (5-LO) pathway to make leukotrienes (LT) or by the cyclooxygenase pathway (COX) to make prostaglandins (PG). Terminal synthases complete the biosynthesis of specific eicosanoid products. Eicosanoids exert their actions via binding to 7-transmembrane G-protein coupled receptors and subsequent intracellular signaling. FLAP = 5-LO activating protein.
